iKS1317 (BioModels BIOMD0000001087): Pyrimidine metabolism
Organism: an unnamed organism
49 reactions and 38 genes.
The model assigns no subsystems; reactions are grouped by the KEGG pathway of their KEGG reaction, so a group may be only a fragment of its pathway.

1. Cytidine hydrolase (CYTDH), EC 3.2.2.8
   Cytidine + H2O => Cytosine + D-Ribose  (cytoplasm)
   Genes: SCH63.26 [SCO3779]

2. Cytosine deaminase (CSND), EC 3.5.4.1
   Cytosine + H2O + H+ => Ammonium + Uracil  (cytoplasm)
   Genes: SCD82.05c [SCO4634]

3. deoxyuridine phosphorylase (DURIPP), EC 2.4.2.1, 2.4.2.4
   Deoxyuridine + Phosphate <=> 2-Deoxy-D-ribose 1-phosphate + Uracil  (cytoplasm)
   Genes: SCK13.09c [SCO4917] or deoA [SCO4890]

4. thymidine phosphorylase (TMDPP), EC 2.4.2.4
   Phosphate + Thymidine <=> 2-Deoxy-D-ribose 1-phosphate + Thymine  (cytoplasm)
   Genes: deoA [SCO4890]

5. uracil phosphoribosyltransferase (UPPRT), EC 2.4.2.9
   5-Phospho-alpha-D-ribose 1-diphosphate + Uracil => Diphosphate + UMP  (cytoplasm)
   Genes: SCO1488 or upp [SCO4041]

6. UMP kinase (UMPK), EC 2.7.4.22
   ATP + UMP <=> ADP + UDP  (cytoplasm)
   Genes: pyrH [SCO5626]

7. Uridine phosphorylase (PYNP2r), EC 2.4.2.3
   Phosphate + Uridine <=> alpha-D-Ribose 1-phosphate + Uracil  (cytoplasm)

8. carbamoyl-phosphate synthase (glutamine-hydrolysing) (CBPS), EC 6.3.5.5
   2 ATP + L-Glutamine + H2O + Bicarbonate => 2 ADP + Carbamoyl phosphate + L-Glutamate + 2 H+ + Phosphate  (cytoplasm)
   Genes: carB [SCO1483] and SCO1484

9. aspartate carbamoyltransferase (ASPCT), EC 2.1.3.2
   L-Aspartate + Carbamoyl phosphate => N-Carbamoyl-L-aspartate + H+ + Phosphate  (cytoplasm)
   Genes: pyrB [SCO1487]

10. dihydroorotase (DHORTS), EC 3.5.2.3
   (S)-Dihydroorotate + H2O <=> N-Carbamoyl-L-aspartate + H+  (cytoplasm)
   Genes: pyrC [SCO1486]

11. 2',3'-cyclic-nucleotide phosphodiesterase (UMP) (23PDE2e), EC 3.1.4.16
   2',3'-Cyclic UMP + H2O => 3'-UMP + H+  (extracellular)
   Genes: SC7H2.29 [SCO2015]

12. 3'-nucleotidase (UMP) (3NTD2e), EC 3.1.3.6
   3'-UMP + H2O => Phosphate + Uridine  (extracellular)
   Genes: SC7H2.29 [SCO2015]

13. 2',3'-cyclic-nucleotide phosphodiesterase (CMP) (23PDE4e), EC 3.1.4.16
   2',3'-Cyclic CMP + H2O => 3'-cmp + H+  (extracellular)
   Genes: SC7H2.29 [SCO2015]

14. 3'-nucleotidase (CMP) (3NTD4e), EC 3.1.3.6
   3'-cmp + H2O => Cytidine + Phosphate  (extracellular)
   Genes: SC7H2.29 [SCO2015]

15. cytidine deaminase (CYTD), EC 3.5.4.5
   Cytidine + H2O + H+ => Ammonium + Uridine  (cytoplasm)
   Genes: 2SCK8.15 [SCO4889] or SC5H4.04c [SCO5680]

16. Uridine hydrolase (URIH), EC 3.2.2.3
   H2O + Uridine => D-Ribose + Uracil  (cytoplasm)
   Genes: SCH63.26 [SCO3779]

17. ADDED (URIK2), EC 2.7.1.48
   GTP + Uridine => GDP + H+ + UMP  (cytoplasm)
   Genes: SCO4909

18. cytidylate kinase (CMP) (CYTK1), EC 2.7.4.25
   ATP + CMP <=> ADP + CDP  (cytoplasm)
   Genes: cmk [SCO1760]

19. nucleoside-diphosphate kinase (ATP:CDP) (NDPK3), EC 2.7.4.6
   ATP + CDP <=> ADP + CTP  (cytoplasm)
   Genes: ndk [SCO2612]

20. dCTP deaminase (DCTPD2), EC 3.5.4.13
   CTP + H2O + H+ => Ammonium + UTP  (cytoplasm)
   Genes: dcd [SCO3678]

21. nucleoside-diphosphate kinase (ATP:UDP) (NDPK2), EC 2.7.4.6
   ATP + UDP <=> ADP + UTP  (cytoplasm)
   Genes: ndk [SCO2612]

22. Nucleoside triphosphate pyrophosphorylase (utp) (NTPP8), EC 6.3.5.2
   H2O + UTP => H+ + Diphosphate + UMP  (cytoplasm)
   Genes: SCE41.09c [SCO3100]

23. CTP synthase (NH3) (CTPS1), EC 6.3.4.2
   ATP + Ammonium + UTP => ADP + CTP + 2 H+ + Phosphate  (cytoplasm)
   Genes: pyrG [SCO1776]

24. nucleoside-triphosphatase (CTP) (NTP5), EC 4.2.1.130
   CTP + H2O => CDP + H+ + Phosphate  (cytoplasm)
   Genes: SC1A9.13 [SCO6149]

25. ribonucleoside-diphosphate reductase (CDP) (RNDR3), EC 1.17.4.1
   CDP + Reduced thioredoxin => dCDP + H2O + Oxidized thioredoxin  (cytoplasm)
   Genes: ((SCO5225 and SCO5226) or nrdJ [SCO5805]) and (SCO0885 or SCO3889 or SCO5419 or SCO5438)

26. cytidylate kinase (dCMP) (CYTK2), EC 2.7.4.25
   ATP + dCMP <=> ADP + dCDP  (cytoplasm)
   Genes: cmk [SCO1760]

27. nucleoside-diphosphate kinase (ATP:dCDP) (NDPK7), EC 2.7.4.6
   ATP + dCDP <=> ADP + dCTP  (cytoplasm)
   Genes: ndk [SCO2612]

28. dCTP deaminase (DCTPD), EC 3.5.4.13
   dCTP + H2O + H+ => dUTP + Ammonium  (cytoplasm)
   Genes: dcd [SCO3678]

29. dUTP diphosphatase (DUTPDP), EC 3.6.1.23
   dUTP + H2O => dUMP + H+ + Diphosphate  (cytoplasm)
   Genes: dut [SCO5868]

30. nucleoside-diphosphate kinase (ATP:dUDP) (NDPK6), EC 2.7.4.6
   ATP + dUDP <=> ADP + dUTP  (cytoplasm)
   Genes: ndk [SCO2612]

31. Nucleoside triphosphate pyrophosphorylase (dctp) (NTPP3), EC 3.6.1.65
   dCTP + H2O => dCMP + H+ + Diphosphate  (cytoplasm)
   Genes: SCE41.09c [SCO3100]

32. thioredoxin reductase (NADPH) (TRDR), EC 1.8.1.9
   H+ + NADPH + Oxidized thioredoxin => NADP+ + Reduced thioredoxin  (cytoplasm)
   Genes: (SCO3890 or trxB2 [SCO6834] or SC5F8.08c [SCO7298]) and (SCO0885 or SCO3889 or SCO5419 or SCO5438)

33. ribonucleoside-diphosphate reductase (UDP) (RNDR4), EC 1.17.4.1
   Reduced thioredoxin + UDP => dUDP + H2O + Oxidized thioredoxin  (cytoplasm)
   Genes: ((SCO5225 and SCO5226) or nrdJ [SCO5805]) and (SCO0885 or SCO3889 or SCO5419 or SCO5438)

34. Nucleoside triphosphate pyrophosphorylase (ctp) (NTPP4), EC 3.6.1.8
   CTP + H2O => CMP + H+ + Diphosphate  (cytoplasm)
   Genes: SCE41.09c [SCO3100]

35. CTP synthase (glutamine) (CTPS2), EC 6.3.4.2
   ATP + L-Glutamine + H2O + UTP => ADP + CTP + L-Glutamate + 2 H+ + Phosphate  (cytoplasm)
   Genes: pyrG [SCO1776]

36. deoxycytidine deaminase (DCYTD), EC 3.5.4.5
   Deoxycytidine + H2O + H+ => Deoxyuridine + Ammonium  (cytoplasm)
   Genes: 2SCK8.15 [SCO4889] or SC5H4.04c [SCO5680]

37. deoxyuridine kinase (ATP:Deoxyuridine) (DURIK1), EC 2.7.1.21
   ATP + Deoxyuridine => ADP + dUMP + H+  (cytoplasm)
   Genes: SC9B10.12 [SCO5845]

38. 5'-nucleotidase (dUMP) (NTD1e), EC 3.1.3.5
   dUMP + H2O => Deoxyuridine + Phosphate  (extracellular)
   Genes: SCD84.19 [SCO4152]

39. 5'-nucleotidase (UMP) (NTD2e), EC 3.1.3.5
   H2O + UMP => Phosphate + Uridine  (extracellular)
   Genes: SCD84.19 [SCO4152]

40. 5'-nucleotidase (dCMP) (NTD3e), EC 3.1.3.5
   dCMP + H2O => Deoxycytidine + Phosphate  (extracellular)
   Genes: SCD84.19 [SCO4152]

41. 5'-nucleotidase (CMP) (NTD4e), EC 3.1.3.5
   CMP + H2O => Cytidine + Phosphate  (extracellular)
   Genes: SCD84.19 [SCO4152]

42. 5'-nucleotidase (dTMP) (NTD5e), EC 3.1.3.5
   dTMP + H2O => Phosphate + Thymidine  (extracellular)
   Genes: SCD84.19 [SCO4152]

43. thymidine kinase (ATP:thymidine) (TMDK1), EC 2.7.1.21
   ATP + Thymidine => ADP + dTMP + H+  (cytoplasm)
   Genes: SC9B10.12 [SCO5845]

44. dTMP kinase (DTMPK), EC 2.7.4.9
   ATP + dTMP <=> ADP + dTDP  (cytoplasm)
   Genes: SCO3542

45. nucleoside-diphosphate kinase (ATP:dTDP) (NDPK4), EC 2.7.4.6
   ATP + dTDP <=> ADP + dTTP  (cytoplasm)
   Genes: ndk [SCO2612]

46. orotidine-5'-phosphate decarboxylase (OMPDC), EC 4.1.1.23
   H+ + Orotidine 5'-phosphate => CO2 + UMP  (cytoplasm)
   Genes: pyrF [SCO1481]

47. orotate phosphoribosyltransferase (ORPT), EC 2.4.2.10
   Orotidine 5'-phosphate + Diphosphate <=> Orotate + 5-Phospho-alpha-D-ribose 1-diphosphate  (cytoplasm)
   Genes: pyrE [SCO3650]

48. 5-Methylcytosine aminohydrolase (MCSNAH), EC 3.5.4.1
   5-Methylcytosine + H2O + H+ => Ammonium + Thymine  (cytoplasm)
   Genes: SCD82.05c [SCO4634]

49. (S)-dihydroorotate:quinone oxidoreductase (DHORD4), EC 1.3.5.2
   (S)-Dihydroorotate + Quinone => Hydroquinone + Orotate  (cytoplasm)
   Genes: SCO1482